Target: NUFIP1
Organism: Homo sapiens
Identifier: Q9UHK0
Protein name: FMR1-interacting protein NUFIP1

Regulation collected from pathway and interaction resources:
- AR (Androgen receptor) regulates transcription of NUFIP1 [HTRIdb; PMID 20610535]
- Binding partners, no direction known: BRCA1 [HPRD, Lit-BM-17; PMID 15107825]; FMR1 [HINT, HPRD, Lit-BM-17; PMID 10556305, 12837692]; NOP58 [HINT, IntAct; PMID 17636026, 35271311]; SNU13 [BioGRID, HINT; PMID 24234454, 17636026, 27594683]; ZNHIT3 [HINT, HuRI, IntAct; PMID 25170085, 27594683, 33961781, 28514442, 32296183]

Intercellular roles and location: intracellular